Organism: Homo sapiens

Regulation collected from pathway and interaction resources:
- Binding partners, no direction known: PTN [HPRD, SPIKE; PMID 16169070, 16713569]

Intercellular roles and location: intracellular, transmembrane, transmembrane predicted

Target: COX6C
Identifier: P09669
Protein name: Cytochrome c oxidase subunit 6C